phosphatidylethanolamine
Cavia porcellus, Comparative Toxicogenomics Database, MeSH C483858

Effects on cell and tissue processes:
- [Sarin results in decreased phospholipid homeostasis] which results in decreased abundance of phosphatidylethanolamine, in Hippocampus (PMID 33253782)
